Reaction: Na(+) (MNXM27) [side 1] + 2'-deoxyadenosine (MNXM625) [side 1] = Na(+) (MNXM27) [side 2] + 2'-deoxyadenosine (MNXM625) [side 2]
Mass and charge balanced. Transport between compartments.
Compounds:
- Na(+) (MNXM27; chebi:29101), Na, charge 1, SMILES [Na+]
- 2'-deoxyadenosine (MNXM625; chebi:17256), C10H13N5O3, charge 0, SMILES NC1=NC=NC2=C1N=CN2[C@H]1C[C@H](O)[C@@H](CO)O1

The same reaction in each source database:
- BiGG: Deoxyadenosine [cytosol] + Sodium [cytosol] = Deoxyadenosine [extracellular] + Sodium [extracellular]
- VMH: Sodium [extracellular] + 2-deoxyadenosine [extracellular] => Sodium [cytosol] + 2-deoxyadenosine [cytosol]

Names: Concentrative Nucleoside Transporter (CNT)
EC numbers: 2.A.41.2.3
Source identifiers: BiGG r1043, VMH r1043
MetaNetX MNXR105433
